FOXF1 (forkhead box F1)
Homo sapiens, HTRIdb

Content: experimentally verified transcription factor binding to human genes, grouped by technique and paper

Electrophoretic Mobility Shift Assay, PMID 16772323 (1):
GH2
